O-methyl-4-O-[2,4-di-O-methyl-alpha-L-fucopyranosyl-(1->3)-alpha-L-rhamnopyranosyl-(1->3)-2-O-methyl-alpha-L-rhamnopyranosyl]-hydroxybenzoate (cpd34316) in ModelSEED biochemistry

formula C29H44O15, charge 0, mass 632.658; SMILES COC(=O)c1ccc(O[C@@H]2O[C@@H](C)[C@H](O)[C@@H](O[C@@H]3O[C@@H](C)[C@H](O)[C@@H](O[C@@H]4O[C@@H](C)[C@@H](OC)[C@@H](O)[C@@H]4OC)[C@H]3O)[C@H]2OC)cc1; InChIKey CUUUTFCDEUGWHT-UCJRHUJRSA-N

MetaCyc CPD-18685

Formed in:
- S-Adenosyl-L-methionine + O-methyl-4-O-[2-O-methyl-alpha-L-fucopyranosyl-(1->3)-alpha-L-rhamnopyranosyl-(1->3)-2-O-methyl-alpha-L-rhamnopyranosyl]-hydroxybenzoate <=> S-Adenosyl-homocysteine + H+ + O-methyl-4-O-[2,4-di-O-methyl-alpha-L-fucopyranosyl-(1->3)-alpha-L-rhamnopyranosyl-(1->3)-2-O-methyl-alpha-L-rhamnopyranosyl]-hydroxybenzoate (rxn48450)
Consumed in:
- S-Adenosyl-L-methionine + O-methyl-4-O-[2,4-di-O-methyl-alpha-L-fucopyranosyl-(1->3)-alpha-L-rhamnopyranosyl-(1->3)-2-O-methyl-alpha-L-rhamnopyranosyl]-hydroxybenzoate <=> S-Adenosyl-homocysteine + H+ + O-methyl-4-O-[2,3,4-tri-O-methyl-alpha-L-fucopyranosyl-(1->3)-alpha-L-rhamnopyranosyl-(1->3)-2-O-methyl-alpha-L-rhamnopyranosyl]-hydroxybenzoate (rxn47933)